Organism: Homo sapiens
Category: Metabolite Pathway / Drug Action

Summary:
Furosemide is a loop diuretic drug, administered orally or intravenously to treat conditions such as hypertension or edema associated with to congestive heart failure, cirrhosis, liver disease and renal failure. It targets the nephrons of the kidney, mainly the ascending limb of the loop of henle. The basolateral membrane of the ascending loop of henle, the Na+/K+ ATPase, Cl- channel and K+/Cl- co-transporter which are essential for the function for ion and water reabsorption. The Na+/K+ ATPase pumps Na+ from the cell into the peritubular fluid and K+ from the peritubular fluid into the cell. The K+/Cl- co-transporter moves K+ and Cl- from the cell into the peritubular fluid and the Cl- channel transports Cl- from the cell into the peritubular fluid. The apical membrane contains the Na+/K+/2Cl- co-transporter (NKCC2) and the K+ channel. The NCKCC2 is responsible for reabsorption Na+, K+ and Cl- from the lumen into the cells of the loop of henle. The K+ channel transports K+ from the cells back into the lumen. Furosemide is transported from the capillaries into the cells of the loop of henle via the OAT1 transporter (Solute carrier family 22 member 6). It is then transported from the cell into the lumen via multidrug resistant associated protein 4. Furosemide competes with Cl- for the NKCC2 transporter. It binds to this transporter, inhibiting it and preventing Na+, K+ and Cl- reabsorption from the lumen. The concentration of these ions builds up in the lumen, decreasing the slope of the concentration gradient between the cells and the lumen. Since water reabsorption is linked to ion reabsorption, water reabsorption is also decreased, resulting in a greater volume of water being excreted in urine. This is relieves symptoms such as swelling/ edema and hypertension in patients. Furosemide may also inhibit sodium and chloride reabsorption in the proximal and distal tubules. Side effects such as blurred vision, headache, diarrhea, constipation, fever, tinnitus, rash, jaundice, increased urination, dehydration, dizziness, nausea and vomiting, gout, hyperuricemia, muscle cramps may occur from taking furosemide.

Proteins:
Sodium/potassium-transporting ATPase subunit beta-1 (ATP1B1, P05026); Sodium/potassium-transporting ATPase subunit gamma (FXYD2, P54710); Sodium/potassium-transporting ATPase subunit beta-3 (ATP1B3, P54709); Solute carrier family 12 member 1 (SLC12A1, Q13621); Sodium/potassium-transporting ATPase subunit alpha-3 (ATP1A3, P13637); Sodium/potassium-transporting ATPase subunit beta-2 (ATP1B2, P14415); Solute carrier family 12 member 6 (SLC12A6, Q9UHW9); Potassium channel subfamily K member 1 (KCNK1, O00180); Chloride channel protein ClC-Ka (CLCNKA, P51800); Solute carrier family 22 member 6 (SLC22A6, Q4U2R8); Multidrug resistance-associated protein 4 (ABCC4, O15439); Sodium/potassium-transporting ATPase subunit alpha-2 (ATP1A2, P50993); Sodium/potassium-transporting ATPase subunit alpha-4 (ATP1A4, Q13733); Sodium/potassium-transporting ATPase subunit alpha-1 (ATP1A1, P05023)

Compounds and other labels in the diagram:
Chloride ion; Furosemide; Potassium; Protein; Sodium; Water

References:
PMID 2430951, PMID 7536695, PMID 14702039, PMID 12953268, PMID 12539047, PMID 15174025

Pathway: Furosemide Diuretic Action Pathway (SMP0122712)